A biochemical reaction

[Equation]
Urocortisol + NAD+ <=> Dihydrocortisol + NADH + H+

[Compounds]
  NAD+ (C00003, C21H28N7O14P2)
  NADH (C00004, C21H29N7O14P2)
  H+ (C00080, H)
  Dihydrocortisol (C05471, C21H32O5)
  Urocortisol (C05472, C21H34O5)

[Substrate-product pairs]
  NAD+ / NADH (RC00001)
  Dihydrocortisol / Urocortisol (RC00144)

[Pathways]
  Steroid hormone biosynthesis (map00140)
  Metabolic pathways (map01100)

The reaction described above: urocortisol:NAD+ oxidoreductase (B-specific)
KEGG reaction R04832

[Enzymes]
  3alpha-hydroxysteroid 3-dehydrogenase (Si-specific) (EC 1.1.1.50)

[Orthologs]
  3alpha-hydroxysteroid 3-dehydrogenase / chlordecone reductase (AKR1C4, K00037): human AKR1C4
